The major events in the Notch signaling pathway: Signals initiated by the engagement of the ligand lead to metalloprotease (MP) cleavage at site S2
A Review on Notch Signaling and Colorectal Cancer. Ashish Tyagi, et al. Cells. 2020 Jun;9(6):1549. PMC7349609, F3

Model for the major events in the Notch signaling pathway: Signals initiated by the engagement of the ligand lead to metalloprotease (MP) cleavage at site S2. γ-Secretase complex cleaves Notch1 at the S3 site within the transmembrane domain. Intracellular Notch (NICD) is released from the membrane, translocates to the nucleus, and forms a complex with CSL and MAM.
